Aliphatic oxo acid
KEGG compound C17265
Also called: 2-Oxo acid with one additional methylene group

[Properties]
- Formula: C3H3O3R

[Reactions]
- 3-Alkylmalic acid <=> Aliphatic oxo acid + CO2 (R08682, EC 1.1.1.-)
- Aliphatic oxo acid + Amino acid <=> Homoamino acid + 2-Oxo acid (R08683, EC 2.6.1.-)

[Comment]
- Generic compound in reaction hierarchy
- R = aliphatic group

[Cross-references]
- PubChem: 96023672
- ChEBI: 80996
